CO2 fixation into oxaloacetate (anaplerotic) (MetaCyc pathway; reactions matched in BKMS-react)

1. phosphate + oxaloacetate = phosphoenolpyruvate + HCO3-
   enzyme: phosphoenolpyruvate carboxylase (EC 4.1.1.31) [Escherichia coli K-12 ppc; Arabidopsis thaliana PPC1, PPC2, PPC3, PPC4]
   note: natural substrates
   ids: MetaCyc PEPCARBOX-RXN; BRENDA BR290
2. H2CO3 = CO2 + H2O
   enzyme: carbonic anhydrase (EC 4.2.1.1) [Homo sapiens CA12, CA13, CA14, CA1, CA2, CA3, CA4, CA5A, CA5B, CA6, CA7, CA9; Mus musculus Ca12, Ca13, Ca14, Ca15, Ca1, Ca2, Ca3, Ca4, Ca5a, Ca5b, Ca6, Ca7; Saccharomyces cerevisiae S288C NCE103; Escherichia coli K-12 can, cynT; Arabidopsis thaliana ACA1, ACA2, ACA3, ACA4, ACA5, ACA6, ACA7, ACA8, BCA1, BCA2, BCA3, BCA4; Bacillus subtilis subsp. subtilis str. 168 ytiB, yvdA]; monodehydroascorbate reductase (NADH) (EC 1.6.5.4) [Arabidopsis thaliana MDAR1, MDAR2, MDAR3, MDAR4, MDAR5]
   note: A zinc protein.; natural substrates
   ids: KEGG R00132; MetaCyc RXN0-5224; SABIO-RK 703; BRENDA BR3383
Gene names in square brackets are Swiss-Prot proteins with that EC number.